Organism: Homo sapiens

Steps:

1. FBXW7 WD mutants do not bind NICD1
Failed reaction: it does not take place, and no products form. Normal inputs: p-NOTCH1(1755-2556) + FBXW7 WD mutants:SKP1:CUL1:RBX1
Compartment: nucleoplasm
FBXW7 (FBW7) mutations are found in ~20% of T-cell acute lymphoblastic leukemia samples. Although a homozygous FBXW7 deletion has been reported, mutations found in FBXW7 are predominantly dominant negative missense mutations that target one of the three highly conserved arginine residues in the WD repeats of FBXW7 (arginines at positions 465, 479 and 505 in the alpha isoform of FBXW7 i.e. positions 347, 361 and 387 in the gamma isoform of FBXW7, as seen in FBXW7alpha R465C i.e. FBXW7gamma R347C, FBXW7alpha R465H i.e. FBXW7gamma R347H, FBXW7alpha R479Q i.e. FBXW7gamma R361Q, FBXW7alpha R505C i.e. FBXW7gamma R387C, and FBXW7alpha R505L i.e. FBXW7gamma R387L). These three arginine residues are part of the FBXW7 substrate binding pocket and each one of them contacts the phosphorylated threonine residue in the conserved substrate phosphodegron region (Orlicky et al. 2003). FBXW7 mutations are mutually exclusive with NOTCH1 PEST domain mutations (Thompson et al. 2007, O'Neil et al. 2007).
Besides targeting NICD1 for degradation, FBXW7 also binds and promotes ubiquitination and proteasome-mediated degradation of MYC (Welcker et al. 2004a, Welcker et al. 2004b), a direct NOTCH1 target, as well as cyclin E (Koepp et al. 2001) and JUN (Wei et al. 2005). T-ALL cell lines with FBXW7 mutations are resistant to gamma-secretase inhibitors (GSIs) (Thompson et al. 2007, O'Neil et al. 2007), and in T-ALL patient samples FBXW7 mutations are more frequently detected at relapse than at primary diagnosis (Thompson et al. 2007). The resistance to GSIs in FBXW7 mutant T-ALL cells may be due to sustained MYC activity (Thomspon et al. 2007, O'Neil et al. 2007).
Where:
  p-NOTCH1(1755-2556): with O-phospho-L-serine
  FBXW7 WD mutants:SKP1:CUL1:RBX1 = complex of Skp1, CUL1, FBXW7 WD mutants, RBX1
  FBXW7 WD mutants = any of FBXW7 R465/347C mutant, FBXW7 R465/347H mutant, FBXW7 R479/361Q mutant, FBXW7 R505/387C mutant, FBXW7 R505/387L mutant
  FBXW7 R465/347C mutant = any of FBXW7-1 R465C, FBXW7-4 R347C
  FBXW7 R465/347H mutant = any of FBXW7-1 R465H, FBXW7-4 R347H
  FBXW7 R479/361Q mutant = any of FBXW7-1 R479Q, FBXW7-4 R361Q
  FBXW7 R505/387C mutant = any of FBXW7-1 R505C, FBXW7-4 R387C
  FBXW7 R505/387L mutant = any of FBXW7-1 R505L, FBXW7-4 R387L
Evidence (PubMed): 12553912, 17646409, 17646408

Participating genes (5): CUL1, FBXW7, NOTCH1, RBX1, SKP1

These steps make up the pathway: Loss of Function of FBXW7 in Cancer and NOTCH1 Signaling
Reactome R-HSA-2644607

Parent pathway: FBXW7 Mutants and NOTCH1 in Cancer

Loss of function mutations found in FBXW7 in T-cell acute lymphoblastic leukemia are predominantly dominant negative missense mutations that target one of the three highly conserved arginine residues in the WD repeats of FBXW7 (Thompson et al. 2007, O'Neil et al. 2007). These three arginine residues are part of the FBXW7 substrate binding pocket and each one of them contacts the phosphorylated threonine residue in the conserved substrate phosphodegron region (Orlicky et al. 2003). Specifically, FBXW7 interacts with the PEST domain of NOTCH1 upon phosphorylation of the PEST domain by CDK8 (Fryer et al. 2004). FBXW7 mutants are therefore unable to bind and promote ubiquitination of the NOTCH1 intracellular domain (NICD1), leading to prolonged NICD1 transcriptional activity (Thompson et al. 2007, O'Neil et al. 2007).
Evidence (PubMed): 15546612, 12553912, 17646409, 17646408